MYH9 is the receptor for herpes simplex virus 1/HHV-1 envelope glycoprotein B (Human).
GO-CAM causal activity model. Organism: Human alphaherpesvirus 1 strain F, Homo sapiens.
Gene products: MYH9, gB

Activities in causal order:
1. receptor ligand activity, enabled by gB [PMID 20944748]
   input: MYH9 [PMID 20944748]
   occurs in: virion membrane [PMID 20944748]
   part of: symbiont entry into host cell [PMID 20944748]
   directly positively regulates (+) step 2 (MYH9 virus receptor activity) [PMID 20944748]

2. virus receptor activity, enabled by MYH9 [PMID 20944748]
   occurs in: cell surface [PMID 20944748]
   part of: symbiont entry into host cell [PMID 20944748]